# outer membrane protein, type I secretion system
KEGG ortholog K12538
Symbol: hasF, prtF

[Functional classification]
KEGG Orthology (KO) > Brite Hierarchies > Protein families: signaling and cellular processes > Transporters
KEGG Orthology (KO) > Brite Hierarchies > Protein families: signaling and cellular processes > Secretion system
Transporters > Other transporters > Pores ion channels
Secretion system > Type I secretion system > Multiple protein transporter

[Genes in model organisms]
Pseudomonas aeruginosa PAO1: aprF, PA3404

[Cross-references]
COG: COG1538
TC: 1.B.17.1 3.A.1.110

[References]
Akatsuka H et al. Lipase secretion by bacterial hybrid ATP-binding cassette exporters: molecular recognition of the LipBCD, PrtDEF, and HasDEF exporters. J Bacteriol 179:4754-60 (1997) PMID:9244262
